Organism: Homo sapiens

Subunits:
Serine/threonine-protein kinase mTOR (MTOR, UniProt P42345), EC 2.7.11.1. Kinase subunit of both mTORC1 and mTORC2, which regulate cell growth and survival in response to nutrient and hormonal signals. mTORC1 is activated in response to growth factors or amino-acids. Amino-acid-signaling to mTORC1 is mediated by Rag GTPases, which cause amino-acid-induced relocalization of mTOR within the endomembrane system. Growth factor-stimulated mTORC1 activation involves AKT1-mediated phosphorylation of TSC1-TSC2, which leads to the activation of the RHEB GTPase that potently activates the protein kinase activity of mTORC1. Activated mTORC1 up-regulates protein synthesis by phosphorylating key regulators of mRNA translation and ribosome synthesis. mTORC1 phosphorylates EIF4EBP1 and releases it from inhibiting the elongation initiation factor 4E (eiF4E). mTORC1 phosphorylates and activates S6K1 at 'Thr-421', which then promotes protein synthesis by phosphorylating PDCD4 and targeting it for degradation. mTORC2 is also activated by growth factors, but seems to be nutrient- insensitive. mTORC2 seems to function upstream of Rho GTPases to regulate the actin cytoskeleton, probably by activating one or more Rho-type guanine nucleotide exchange factors. mTORC2 promotes the serum-induced formation of stress-fibers or F-actin. mTORC2 plays a critical role in AKT1 'Ser-473' phosphorylation, which may facilitate the phosphorylation of the activation loop of AKT1 on 'Thr-308' by PDK1 which is a prerequisite for full activation. mTORC2 regulates the phosphorylation of SGK1 at 'Ser-422'. mTORC2 also modulates the phosphorylation of PRKCA on 'Ser-657'
Target of rapamycin complex subunit LST8 (MLST8, UniProt Q9BVC4). Subunit of both mTORC1 and mTORC2, which regulates cell growth and survival in response to nutrient and hormonal signals. mTORC1 is activated in response to growth factors or amino acids. Growth factor-stimulated mTORC1 activation involves a AKT1-mediated phosphorylation of TSC1-TSC2, which leads to the activation of the RHEB GTPase that potently activates the protein kinase activity of mTORC1. Amino acid-signaling to mTORC1 requires its relocalization to the lysosomes mediated by the Ragulator complex and the Rag GTPases. Activated mTORC1 up-regulates protein synthesis by phosphorylating key regulators of mRNA translation and ribosome synthesis. mTORC1 phosphorylates EIF4EBP1 and releases it from inhibiting the elongation initiation factor 4E (eiF4E). mTORC1 phosphorylates and activates S6K1 at 'Thr-389', which then promotes protein synthesis by phosphorylating PDCD4 and targeting it for degradation. Within mTORC1, LST8 interacts directly with MTOR and enhances its kinase activity. In nutrient-poor conditions, stabilizes the MTOR-RPTOR interaction and favors RPTOR-mediated inhibition of MTOR activity. mTORC2 is also activated by growth factors, but seems to be nutrient-insensitive. mTORC2 seems to function upstream of Rho GTPases to regulate the actin cytoskeleton, probably by activating one or more Rho-type guanine nucleotide exchange factors. mTORC2 promotes the serum-induced formation of stress-fibers or F-actin. mTORC2 plays a critical role in AKT1 'Ser-473' phosphorylation, which may facilitate the phosphorylation of the activation loop of AKT1 on 'Thr-308' by PDK1 which is a prerequisite for full activation. mTORC2 regulates the phosphorylation of SGK1 at 'Ser-422'. mTORC2 also modulates the phosphorylation of PRKCA on 'Ser-657'.
Target of rapamycin complex 2 subunit MAPKAP1 (MAPKAP1, UniProt Q9BPZ7). Subunit of mTORC2, which regulates cell growth and survival in response to hormonal signals. mTORC2 is activated by growth factors, but, in contrast to mTORC1, seems to be nutrient- insensitive. mTORC2 seems to function upstream of Rho GTPases to regulate the actin cytoskeleton, probably by activating one or more Rho-type guanine nucleotide exchange factors. mTORC2 promotes the serum-induced formation of stress-fibers or F-actin. mTORC2 plays a critical role in AKT1 'Ser-473' phosphorylation, which may facilitate the phosphorylation of the activation loop of AKT1 on 'Thr-308' by PDK1 which is a prerequisite for full activation. mTORC2 regulates the phosphorylation of SGK1 at 'Ser-422'. mTORC2 also modulates the phosphorylation of PRKCA on 'Ser-657'. Within mTORC2, MAPKAP1 is required for complex formation and mTORC2 kinase activity. MAPKAP1 inhibits MAP3K2 by preventing its dimerization and autophosphorylation. Inhibits HRAS and KRAS signaling. Enhances osmotic stress-induced phosphorylation of ATF2 and ATF2-mediated transcription
Rapamycin-insensitive companion of mTOR (RICTOR, UniProt Q6R327). Subunit of mTORC2, which regulates cell growth and survival in response to hormonal signals. mTORC2 is activated by growth factors, but, in contrast to mTORC1, seems to be nutrient-insensitive. mTORC2 seems to function upstream of Rho GTPases to regulate the actin cytoskeleton, probably by activating one or more Rho-type guanine nucleotide exchange factors. mTORC2 promotes the serum-induced formation of stress-fibers or F-actin. mTORC2 plays a critical role in AKT1 'Ser-473' phosphorylation, which may facilitate the phosphorylation of the activation loop of AKT1 on 'Thr-308' by PDK1 which is a prerequisite for full activation. mTORC2 regulates the phosphorylation of SGK1 at 'Ser-422'. mTORC2 also modulates the phosphorylation of PRKCA on 'Ser-657'. Plays an essential role in embryonic growth and development.

Enzyme or complex: mTORC2 complex (mTOR/FRAP1, LST8, mAVO3/RICTOR, SIN1)